YLL056C (SGD:S000003979)
GO-CAM causal activity model. Organism: Saccharomyces cerevisiae S288C.

Annotated activities:
- YLL056C has aldehyde dehydrogenase (NAD+) activity [PMID 28265724]
- YLL056C acts in aldehyde catabolic process [PMID 28265724]
Other statements:
- YLL056C (located in cytoplasm) [PMID 28265724]